EC 3.2.1.212: endo-(1->4)-fucoidanase (BRENDA)

Protein in Formosa algae: studied in [Silchenko 2017, Silchenko 2013]
Substrates and products in Formosa algae: fucoidan + H2O -> sulfated alpha-L-fucooligosaccharides (fucoidanase FFA2 catalyzes the cleavage of (1->4)-alpha-glycosidic bonds in the fucoidan from Fucus evanescens within a structural fragment [(->3)-alpha-L-Fucp2S-(1->4)-alpha-L-Fucp2S-(1->)]n but not in a fragment [(->3)-alpha-L-Fucp2S,4S-(1->4)-alpha-L-Fucp2S-(1->)]n. A broad number of sulfated oligosaccharides is formed after several minutes of the reaction start. Tetra- and disaccharides are formed after 15 min and 3 h of the reaction, respectively) [Silchenko 2017]; unsulfated or persulfated oligosaccharides are not cleaved. Tetrasaccharide and synthetic sulfated tetrasaccharide with bonds sequence (1->3)-(1->4)-(1->3) reacts much slower than the tetrasaccharide bearing bonds sequence (1->4)-(1->3)-(1->4) [Silchenko 2017]; propyl alpha-L-Fucp(2OSO3-)-(1->4)-alpha-L-Fucp(2OSO3-)-(1->3)-alpha-L-Fucp(2OSO3-)-(1->4)-alpha-L-Fucp(2OSO3-) + H2O -> propyl alpha-L-Fucp(2OSO3-) + alpha-L-Fucp(2OSO3-)-(1->4)-alpha-L-Fucp(2OSO3-)-(1->3)-alpha-L-Fucp(2OSO3-) [Silchenko 2017]; propyl alpha-L-Fucp(2OSO3-)-(1->4)-alpha-L-Fucp(2OSO3-)-(1->3)-alpha-L-Fucp(2OSO3-)-(1->4)-alpha-L-Fucp(2OSO3-)-(1->3)-alpha-L-Fucp(2OSO3-)-(1->4)-alpha-L-Fucp(2OSO3-)-(1->3)-alpha-L-Fucp(2OSO3-)-(1->4)-alpha-L-Fucp(2OSO3-) + H2O -> ? (efficiently cleaved to form a complex mixture of mono- and oligosaccharides) [Silchenko 2017]; fucoidan + H2O -> ? (the enzyme catalyzes the hydrolysis of fucoidans from Fucus evanescens and Fucus vesiculosus, but not from Saccharina cichorioides. The fucoidanase does not hydrolyze carrageenan. Desulfated fucoidan from Fucus evanescens is hydrolysed very weakly in contrast to deacetylated fucoidan, which is hydrolysed more actively compared to the native fucoidan from Fucus evanescens. Analysis of the structure of the enzymatic products shows that the enzyme shows an endo-type action that is specific for (1->4)-bonds in a polysaccharide molecule built up of alternating 3- and 4-linked alpha-L-fucopyranose residues sulfated mainly at position 2) [Silchenko 2013]
Metals and ions in Formosa algae: Ba2+ (0.25 M, activates) [Silchenko 2013]; Ca2+ (0.25 M, activates) [Silchenko 2013]; Mg2+ (0.25 M, activates) [Silchenko 2013]
Activators (+) in Formosa algae: Ba2+ (activates) [Silchenko 2017]; Ca2+ (activates) [Silchenko 2017]; Co2+ (activates) [Silchenko 2017]; Mg2+ (activates) [Silchenko 2017]; Mn2+ (activates) [Silchenko 2017]
Inhibitors (-) in Formosa algae: Al3+ [Silchenko 2017]; Cu2+ [Silchenko 2017]; EDTA (the addition of EDTA accompanied by desalting of a medium completely inactivates the enzyme) [Silchenko 2017]; Fe3+ [Silchenko 2017]; Sn2+ [Silchenko 2017]; Cu2+ (0.25 M) [Silchenko 2013]; Zn2+ (0.25 M) [Silchenko 2013]
Source tissue in Formosa algae: the first appearance of fucoidan enzymatic hydrolysis products in a cell-free extract is detected after 4 h of bacterial growth, and maximal fucoidanase activity is observed after 12 h of growth [Silchenko 2013]
Molecular weight in Formosa algae: 101200 Da (calculated from sequence) [Silchenko 2017]
pH optimum in Formosa algae: 6.5-9 [Silchenko 2017]; 6.5-9.1 [Silchenko 2013]
Temperature optimum in Formosa algae: 25-37 °C [Silchenko 2017]; 37 °C (assay at) [Silchenko 2013]
Thermal stability in Formosa algae: 45 °C (60 min, activity of fucoidanase is considerably reduced) [Silchenko 2013]; 55 °C (40 min, complete inactivation) [Silchenko 2013]
Cloning in Formosa algae: expression in Escherichia coli [Silchenko 2017]
Application in Formosa algae: synthesis (the enzyme can be used for the modification of natural fucoidans to obtain more regular and easier characterized derivatives useful for research and practical applications) [Silchenko 2017]
Names used in Formosa algae: FFA2 [Silchenko 2017]; poly[(1->4)-alpha-L-fucoside-2-sulfate] glycanohydrolase [Silchenko 2017]

Protein in Haliotis sp.: studied in [Thanassi 1967]
Substrates and products in Haliotis sp.: fucoidan + H2O -> sulfated alpha-L-fucooligosaccharides (fucoidan from Fucus gardneri. The fucoidanase hydrolyzes fucoidan without desulfation to form oligosaccharides ranging from 10 to 2 fucose units plus the monosaccharide, fucose. Fucose can not be detected until late in the hydrolysis period, and sulfate release is not detectable during the first 4 hours of fucoidanase action) [Thanassi 1967]; no degradation of 4-nitrophenyl-L-fucoside or blood group substance [Thanassi 1967]
Metals and ions in Haliotis sp.: MgSO4 (0.01 M, 1.2fold activation) [Thanassi 1967]
Activators (+) in Haliotis sp.: cysteine (0.01 M, 1.05fold activation) [Thanassi 1967]; N-ethylmaleimide (0.01 M, 1.4fold activation) [Thanassi 1967]
Inhibitors (-) in Haliotis sp.: AgNO3 (0.001 M, 58% loss of activity) [Thanassi 1967]; cysteine (0.001 M, 7% loss of activity) [Thanassi 1967]; EDTA (0.02 M, 22% loss of activity) [Thanassi 1967]; HgCl2 (0.001 M, 80% loss of activity) [Thanassi 1967]; MnCl2 (0.001, 24% loss of activity) [Thanassi 1967]
Source tissue in Haliotis sp.: hepatopancreas [Thanassi 1967]
pH optimum in Haliotis sp.: 5.4 (citrate buffer, phosphate buffer, or citrate phosphate) [Thanassi 1967]
pH range in Haliotis sp.: 4.5-6.5 (pH 4.5: about 75% of maximal activity, pH 6.5: about 40% of maximal activity) [Thanassi 1967]
Temperature optimum in Haliotis sp.: 38 °C [Thanassi 1967]
Temperature range in Haliotis sp.: 25-50 °C (25°C: about 30% of maximal activity, 50°C: about 80% of maximal activity) [Thanassi 1967]
pH stability in Haliotis sp.: 4 (30 min at room temperature, 60% loss of activity) [Thanassi 1967]; 5-8.5 (30 min at room temperature, stable) [Thanassi 1967]; 9 (30 min at room temperature, 60% loss of activity) [Thanassi 1967]
Thermal stability in Haliotis sp.: 50 °C (5 min, 15% loss of activity) [Thanassi 1967]
Purification in Haliotis sp.: partial [Thanassi 1967]

Protein in Lambis sp.: studied in [Silchenko 2014]
Substrates and products in Lambis sp.: fucoidan + H2O -> sulphated fucoidan oligosaccharides with different degree of polymerization (the fucoidanase catalyses the hydrolysis of 1->3/1->4-alpha-L-fucans from Fucus evanescens and Fucus vesiculosus, but not 1->3-alpha-L-fucan from Saccharina cichorioides. It catalyzes the hydrolysis of 1->4-bonds in a fucoidan molecule as endo-enzyme) [Silchenko 2014]
Activators (+) in Lambis sp.: Ba2+ (0.1 M, 1.1fold activation) [Silchenko 2014]; Ca2+ (0.1 M, 1.13fold activation) [Silchenko 2014]; Mg2+ (0.1 M, 1.08fold activation) [Silchenko 2014]
Inhibitors (-) in Lambis sp.: Cu2+ (0.1 M, 75% loss of activity) [Silchenko 2014]; Hg2+ (0.1 M, 80% loss of activity) [Silchenko 2014]; Zn2+ (0.1 M, 55% loss of activity) [Silchenko 2014]
Source tissue in Lambis sp.: digestive gland [Silchenko 2014]
Subunits in Lambis sp.: x * 50000, SDS-PAGE [Silchenko 2014]
Molecular weight in Lambis sp.: 50000 Da (SDS-PAGE) [Silchenko 2014]
pH optimum in Lambis sp.: 4.9 [Silchenko 2014]
Temperature optimum in Lambis sp.: 37 °C [Silchenko 2014]
Thermal stability in Lambis sp.: 54 °C (half-inactivation time: 20 min) [Silchenko 2014]
Names used in Lambis sp.: endo-1,4-fucoidanase [Silchenko 2014]

Protein in Formosa algae KMM 3553T: studied in [Silchenko 2017]
Substrates and products in Formosa algae KMM 3553T: fucoidan + H2O -> sulfated alpha-L-fucooligosaccharides (fucoidanase FFA2 catalyzes the cleavage of (1->4)-alpha-glycosidic bonds in the fucoidan from Fucus evanescens within a structural fragment [(->3)-alpha-L-Fucp2S-(1->4)-alpha-L-Fucp2S-(1->)]n but not in a fragment [(->3)-alpha-L-Fucp2S,4S-(1->4)-alpha-L-Fucp2S-(1->)]n. A broad number of sulfated oligosaccharides is formed after several minutes of the reaction start. Tetra- and disaccharides are formed after 15 min and 3 h of the reaction, respectively) [Silchenko 2017]; unsulfated or persulfated oligosaccharides are not cleaved. Tetrasaccharide and synthetic sulfated tetrasaccharide with bonds sequence (1->3)-(1->4)-(1->3) reacts much slower than the tetrasaccharide bearing bonds sequence (1->4)-(1->3)-(1->4) [Silchenko 2017]; propyl alpha-L-Fucp(2OSO3-)-(1->4)-alpha-L-Fucp(2OSO3-)-(1->3)-alpha-L-Fucp(2OSO3-)-(1->4)-alpha-L-Fucp(2OSO3-) + H2O -> propyl alpha-L-Fucp(2OSO3-) + alpha-L-Fucp(2OSO3-)-(1->4)-alpha-L-Fucp(2OSO3-)-(1->3)-alpha-L-Fucp(2OSO3-) [Silchenko 2017]; propyl alpha-L-Fucp(2OSO3-)-(1->4)-alpha-L-Fucp(2OSO3-)-(1->3)-alpha-L-Fucp(2OSO3-)-(1->4)-alpha-L-Fucp(2OSO3-)-(1->3)-alpha-L-Fucp(2OSO3-)-(1->4)-alpha-L-Fucp(2OSO3-)-(1->3)-alpha-L-Fucp(2OSO3-)-(1->4)-alpha-L-Fucp(2OSO3-) + H2O -> ? (efficiently cleaved to form a complex mixture of mono- and oligosaccharides) [Silchenko 2017]

Protein in bacterium: SW5 bacterial strain, a member of the family Flavobacteriaceae [Descamps 2006]
Substrates and products in bacterium: fucoidan + H2O -> alpha-L-Fucp-2,3-(diOSO3)-(1->3)-alpha-L-Fucp-2-(OSO3)-(1->4)-alpha-L-Fucp-2,3-(diOSO3)-(1->3)-alpha-L-Fucp-2-(OSO3) + alpha-L-Fucp-2,3-(diOSO3)-(1->3)-alpha-L-Fucp-2-(OSO3)-(1->4)-alpha-L-Fucp-2,3-(diOSO3)-(1->3)-alpha-L-Fucp-2-(OSO3)-(1->4)-alpha-L-Fucp-2,3-(diOSO3)-(1->3)-alpha-L-Fucp-2-(OSO3) + higher molecular-weight fucoidan oligosaccharides (fucoidan from the brown alga Pelvetia canaliculata. End products include a tetrasaccharide and a hexasaccharide made of the repetition of disaccharidic units consisting of alpha-(1->3)-L-fucopyranose-2-sulfate-alpha-(1->4)-L-fucopyranose-2,3-disulfate, with the 3-linked residues at the nonreducing end) [Descamps 2006]
Localisation in bacterium: extracellular [Descamps 2006]

Protein in Sphingomonas paucimobilis / Sphingomonas paucimobilis PF-1: studied in [Kim 2008]
Substrates and products in Sphingomonas paucimobilis / Sphingomonas paucimobilis PF-1: fucoidan + H2O -> ? (fucoidan from Korean Undaria pinnatifida sporophylls. Endo-acting fucoidanase. The strain depolymerizes fucoidan into more than 7 distinct low molecular-mass fucose-containing oligosaccharides, ranging from 305 to 3749 Da) [Kim 2008]

References:
[Thanassi 1967] Thanassi, N.M.; Nakada, H.I. Enzymic degradation of fucoidan by enzymes from the hepatopancreas of abalone, Halotus species (1967), Arch. Biochem. Biophys., 118, 172-177 .
[Silchenko 2017] Silchenko, A.S.; Ustyuzhanina, N.E.; Kusaykin, M.I.; Krylov, V.B.; Shashkov, A.S.; Dmitrenok, A.S.; Usoltseva, R.V.; Zueva, A.O.; Nifantiev, N.E.; Zvyagintseva, T.N. Expression and biochemical characterization and substrate specificity of the fucoidanase from Formosa algae (2017), Glycobiology, 27, 254-263 .
[Kim 2008] Kim, W.-J.; Kim, S.M.; Lee, Y.-H.; Kim, H.G.; Kim, H.-K.; Moon, S.H.; Suh, H.-H.; Jang, K.-H.; Park, Y.-I. Isolation and characterization of marine bacterial strain degrading fucoidan from korean Undaria pinnatifida sporophylls (2008), J. Microbiol. Biotechnol., 18, 616-623 .
[Silchenko 2014] Silchenko, A.S.; Kusaykin, M.I.; Zakharenko, A.M.; Menshova, R.V.; Khanh, H.H.N.; Dmitrenok, P.S.; Isakov, V.V.; Zvyagintseva, T.N. Endo-1,4-fucoidanase from vietnamese marine mollusk Lambis sp. which producing sulphated fucooligosaccharides (2014), J. Mol. Catal. B, 102, 154-160 .
[Descamps 2006] Descamps, V.; Colin, S.; Lahaye, M.; Jam, M.; Richard, C.; Potin, P.; Barbeyron, T.; Yvin, J.-C.; Kloareg, B. Isolation and culture of a marine bacterium degrading the sulfated fucans from marine brown algae (2006), Mar. Biotechnol., 8, 27-39 .
[Silchenko 2013] Silchenko, A.S.; Kusaykin, M.I.; Kurilenko, V.V.; Zakharenko, A.M.; Isakov, V.V.; Zaporozhets, T.S.; Gazha, A.K.; Zvyagintseva, T.N. Hydrolysis of fucoidan by fucoidanase isolated from the marine bacterium, Formosa algae (2013), Mar. Drugs, 11, 2413-2430 .